# Sodium/calcium exchanger 1 (gene SLC8A1, UniProt P48765, BMDBP02266)

Organism: Bos taurus
Type: enzyme
General function: Inorganic ion transport and metabolism
Specific function: Mediates the exchange of one Ca(2+) ion against three to four Na(+) ions across the cell membrane, and thereby contributes to the regulation of cytoplasmic Ca(2+) levels and Ca(2+)-dependent cellular processes (PubMed:1416984). Contributes to Ca(2+) transport during excitation-contraction coupling in muscle. In a first phase, voltage-gated channels mediate the rapid increase of cytoplasmic Ca(2+) levels due to release of Ca(2+) stores from the endoplasmic reticulum. SLC8A1 mediates the export of Ca(2+) from the cell during the next phase, so that cytoplasmic Ca(2+) levels rapidly return to baseline. Required for normal embryonic heart development and the onset of heart contractions.

## Associated metabolites
Sodium

## Pathways
Muscle/Heart Contraction (SMP0119378)